Pathway figure: Metformin’s modulation of the TME: Metformin influences components of the CRC TME by interacting with cancer cells, immune cells (neutrophils, T cells), and stromal cells
Paper: Metformin in Colorectal Cancer: Epidemiological Evidence, Predictive Biomarkers, and Implications for Prevention and Treatment. Seokho Myung, et al. Int J Mol Sci. 2025 Jul;26(13). PMC12250430, F3
Text mining of the figure suggests these Homo sapiens genes: ENTPD1, NT5E, ACP5, CD40LG, TRAF2, TRRAP, TDRD7, SCYL1, SPINK5

Caption: Metformin’s modulation of the TME: Metformin influences components of the CRC TME by interacting with cancer cells, immune cells (neutrophils, T cells), and stromal cells. Metformin has specific immune-modulatory effects, including the inhibition (red) of neutrophil extracellular trap (NET) formation. The CD39/CD73 axis generates immunosuppressive adenosine, which suppresses antitumor immunity, and metformin can modulate/counteract (red) this pathway to potentially enhance antitumor immunity. Metformin also influences metabolic reprogramming within the TME. Enhanced (green) antitumor immunity can then inhibit CRC cells
